A compound

Properties:
Formula: C21H21NO4
Exact mass: 351.1471
Mol weight: 351.39

This compound is Zindoxifene.
KEGG compound C14745

Cross-references:
CAS: 86111-26-4
PubChem: 17395743
NIKKAJI: J436.824J
